MNXR105862: Y+LAT2 Utilized transport

Reaction: Na(+) (MNXM27) [side 1] + L-citrulline (MNXM732471) [side 2] + L-tyrosine (MNXM76) [side 1] = Na(+) (MNXM27) [side 2] + L-citrulline (MNXM732471) [side 1] + L-tyrosine (MNXM76) [side 2]
Mass and charge balanced. Transport between compartments.

The same reaction in each source database:
- BiGG r1951 (Y+LAT2 Utilized transport): Sodium [cytosol] + L-Tyrosine [cytosol] + L-Citrulline [extracellular] = L-Citrulline [cytosol] + Sodium [extracellular] + L-Tyrosine [extracellular]
